Text mining of the figure suggests these Homo sapiens genes: IL18, TNF, CD34

Caption: Therapeutic intervention based on the manipulation of the key checkpoints. (A) The injection of human monoclonal antibody directed against the inhibitory receptors stimulate NK cells function by inhibitory signaling pathway disruption. (B) The Tocilzumab antibody directed against IL‐8, IL‐6, and TNF enhance NK cell cytotoxicity and clear infection in SARS‐CoV‐2 patients. (C) The armed NK cells can be obtained from cord blood CD34+ and peripheral blood mononuclear cells (PBMCs) differentiation. The expansion and perfusion of differentiated NK cells clear infection in COVID‐19 patients with severe disease. NK, Natural Killer.
Paper: NK cell dysfunction is linked with disease severity in SARS‐CoV‐2 patients. Khadijeh Dizaji Asl, et al. Cell Biochem Funct. 2022 Jul 14 ;40(6):559-568. PMC9350078, F3
Pathway figure: NK cell dysfunction is linked with disease severity in SARS‐CoV‐2 patients
